Organism: Mus musculus
Source: CORUM
Purification: anti bait coimmunoprecipitation
Reference: PMID 14960283

Subunits (3):
- Prkci (protein kinase C, iota): Protein kinase C iota type
- Sqstm1 (sequestosome 1): Sequestosome-1
- Traf6 (TNF receptor-associated factor 6): TNF receptor-associated factor 6

Complex: Traf6-p62-aPKC complex, RANK-L stimulated
The results indicate that the activation of the RANK pathway promotes the formation of a TRAF6-p62-aPKC complex required for NF-kappa-B activation, NFATc1 synthesis, and osteoclast differentiation.
Functions: myeloid leukocyte differentiation
